MNXR148423: 5-methylbarbiturate amidohydrolase

Reaction: urea (MNXM117) + methylmalonate (MNXM1572) + 2 H(+) (MNXM1) = 5-methylbarbituric acid (MNXM1371503) + 2 H2O (WATER)
Mass and charge balanced.
EC numbers: 3.5.2.1 (barbiturase)

The same reaction in each source database:
- KEGG R03870 (5-methylbarbiturate amidohydrolase): 5-Methylbarbiturate + 2 H2O <=> Methylmalonate + Urea
- ModelSEED rxn11578 (5-Methylbarbiturate amidohydrolase; R03870): 2 H2O + 5-Methylbarbiturate = H+ + Urea + Methylmalonate
